Reaction: N-acetyl-D-galactosamine + sulfate + Chondroitin sulfate D (GlcNAc6S-GlcA2S), degradation product 6 = Chondroitin sulfate D (GlcNAc6S-GlcA2S), degradation product 4 + 2 H2O
Not balanced or not checked.
Compounds:
- N-acetyl-D-galactosamine (MNXM1105933; chebi:28037), C8H15NO6, charge 0, SMILES CC(=O)N[C@H]1C(O)O[C@H](CO)[C@H](O)[C@@H]1O
- sulfate (MNXM58; chebi:16189), O4S, charge -2, SMILES O=S(=O)([O-])[O-]
- Chondroitin sulfate D (GlcNAc6S-GlcA2S), degradation product 6 (MNXM8408; biggM:cs_d_deg6)
- Chondroitin sulfate D (GlcNAc6S-GlcA2S), degradation product 4 (MNXM8407; biggM:cs_d_deg4)
- H2O (WATER; mnx:WATER), H2O, charge 0, SMILES [H]O[H]

The same reaction in each source database:
- BiGG: N-Acetyl-D-galactosamine + Chondroitin sulfate D (GlcNAc6S-GlcA2S), degradation product 6 + H+ + Sulfate = Chondroitin sulfate D (GlcNAc6S-GlcA2S), degradation product 4 + 2 H2O H2O

Names: Beta-N-acetylhexosaminidase A, lysosomal

Source identifiers: BiGG NACHEXA6ly
MetaNetX MNXR101854
